Pathway: glycerol degradation via glycerol kinase pathway
Organism: Corynebacterium kroppenstedtii (strain DSM 44385 / JCM 11950 / CIP 105744 / CCUG 35717)

Class: Polyol metabolism

Sub-pathway: sn-glycerol 3-phosphate from glycerol
Step 1 of 1: Glycerol kinase, gene glpK (ckrop_0216), UniProt C4LGQ3, EC 2.7.1.30
  glycerol + ATP = sn-glycerol 3-phosphate + ADP + H(+) [RHEA:21644]
  Regulation: Inhibited by fructose 1,6-bisphosphate (FBP).
  Evidence for the pathway: by sequence model
